ANKS6: innate immunity interactions
Curated in InnateDB. Organism: Homo sapiens.

- APP interacts with ANKS6 (physical association). protein array, PMID 21832049